ochratoxin A biosynthesis

Organisms with evidence: Aspergillus carbonarius
Source: MetaCyc
The source copy stores no step order; order and directions below are inferred from shared metabolites.

Reactions in order:
1. acetyl-CoA + 4 malonyl-CoA + 5 NADPH + 9 H+ => 7-methylmellein + 5 coenzyme A + 3 CO2 + 4 H2O + 5 NADP+ (EC 2.3.1.M91; RXN-21096)
   enzyme: ochratoxin polyketide synthase [Aspergillus carbonarius], encoded by otaA (ASPCADRAFT_173482)
2. 7-methylmellein + 3 oxygen + 3 reduced [NADPH-hemoprotein reductase] => 7-carboxymellein + 4 H2O + 3 oxidized [NADPH-hemoprotein reductase] + H+ (EC 1.14.14.M56; RXN-21097)
   enzyme: 7-methylmellein hydroxylase [Aspergillus carbonarius], encoded by otaC (ASPCADRAFT_517149)
3. 7-carboxymellein + L-phenylalanine + ATP => ochratoxin B + ADP + phosphate + H+ (EC 6.3.1.M6; RXN-21100)
   enzyme: L-phenylalanine--7-carboxymellein ligase [Aspergillus carbonarius], encoded by otaB (ASPCADRAFT_132610)
4. ochratoxin B + chloride + oxygen + FADH2 => ochratoxin A + 2 H2O + FAD (EC 1.14.19.M30; RXN-21095)
   enzyme: ochratoxin halogenase [Aspergillus carbonarius], encoded by otaD (ASPCADRAFT_209543)

Genes (4): otaA, otaC, otaB, otaD

Identifier: PWY-8116
Pathway class: Polyketide Biosynthesis; Toxin Biosynthesis
Expected taxonomic range: Penicillium; Aspergillus
